Sulfur metabolism in Saccharomyces cerevisiae S288C
Subsystem of Smallbone2013 - Yeast metabolic model with modular rate law (BioModels BIOMD0000000472), a genome-scale metabolic model of Saccharomyces cerevisiae S288C. It holds 2 reactions.
The model assigns no subsystems; reactions are grouped by the KEGG pathway of their KEGG reaction, so a group may be only a fragment of its pathway.

1. sulfate adenylyltransferase (ADP)
   ADP + sulphate ⇌ 5'-adenylyl sulfate + phosphate  (cell)

2. adenylyl-sulfate kinase
   5'-adenylyl sulfate + ATP ⇌ 3'-phospho-5'-adenylyl sulfate + ADP  (cell)